4-aminobutanoate degradation V

Source: MetaCyc pathway diagram

Processes:
1. H2O + glu + NAD+ <=> NADH + ammonium + H+ + 2-oxoglutarate
   catalysed by: GdhA (needs or is activated by phe, lys, ile, tyr, val, thr, leu, gln, arg, cys, asp, ala, met, his, trp, asn, ser, gly) (inhibited by succinate, (S)-malate, adipate, fumarate, oxaloacetate, NADH, 2-oxoglutarate, NADP+, hydroxylamine, glu, glutarate); YDL215C; glutamate dehydrogenase (NAD-dependent); glutamate dehydrogenase; GdhA
2. 4-aminobutanoate + 2-oxoglutarate <=> succinate semialdehyde + glu
   catalysed by: YGR019W; PuuE; GabT (needs or is activated by PLP) (inhibited by hydroxylamine, carboxymethoxylamine, phenylhydrazine, gabaculine, 5,5'-dithio-bis-2-nitrobenzoate, N-ethylmaleimide, Hg2+); GabT; GABA-T (needs or is activated by PLP [mitochondrial matrix]) (inhibited by vigabatrin [mitochondrial matrix])
3. succinate semialdehyde + H+ + NADH => NAD+ + 4-hydroxybutanoate
   catalysed by: 4-hydroxybutyrate dehydrogenase (needs or is activated by Fe3+, Cu2+) (inhibited by O2); AbfH
4. 4-hydroxybutanoate + acetyl-CoA => acetate + 4-hydroxybutanoyl-CoA
   catalysed by: AbfT; OrfZ
5. 4-hydroxybutanoyl-CoA <=> crotonyl-CoA + H2O
   catalysed by: AbfD; 4-hydroxybutyryl-CoA dehydratase; Hbd; 4-hydroxybutanoyl-CoA dehydratase
6. crotonyl-CoA + a reduced electron-transfer flavoprotein <=> butanoyl-CoA + H+ + an oxidized electron-transfer flavoprotein
   catalysed by: SCAD; butyryl-CoA dehydrogenase; Bcd
7. acetyl-CoA + butanoate <=> acetate + butanoyl-CoA
   catalysed by: acetate CoA-transferase

Identifier: PWY-5022
